Cell damage in peripheral neurons caused by cigarette smoking
Review of the role of cigarette smoking in diabetic foot. Nan Xia, et al. J Diabetes Investig. 2019 Mar;10(2):202-215. PMC6400172, F1

Mechanisms of cell damage in peripheral neurons caused by cigarette smoking. Cigarette smoking induces formation of advanced glycation end‐products (AGEs) and inhibits insulin signaling and the NF‐E2‐related factor 2 (Nrf2)–anti‐oxidant responsive element (ARE) pathway, causing oxidative stress, endoplasmic reticulum stress, mitochondrial dysfunction, deoxyribonucleic acid (DNA) damage and apoptosis in peripheral neurons. ER, endoplasmic reticulum; iNOS, nitric oxide synthase; LDL, low‐density lipoprotein; NADPH, nicotinamide adenine dinucleotide phosphate; NO, nitric oxide; RAGE, receptor for advanced glycation end‐products; ROS, reactive oxygen species; TNF‐α, tumor necrosis factor‐α.
